Possible Homo sapiens genes, matched automatically to the figure's text: TLR4, MYD88, TRAF6, TRAF3, IRF3, TNF, STAT1

Caption: LPS-induced cytokines are triggered by TLR4 and are dependent in part on the MyD88 pathway and/or the MyD88-independent TRIF pathway.
Paper: The Immunoproteasomes Regulate Lps-Induced Trif/Tram Signaling Pathway in Murine Macrophages. Julia Reis, et al. Cell Biochem Biophys. ;60(1-2):119-126. PMC3212439, Figure 5
Pathway figure: Immunoproteasomes Regulate Lps-Induced Trif/Tram Signaling Pathway in Murine Macrophages
